Organism: Staphylococcaceae
Source: RegPrecise 3
Regulator type: RNA regulatory element
Genomes: Staphylococcus aureus subsp. aureus N315 (2 genes); Staphylococcus epidermidis ATCC 12228 (2 genes); Staphylococcus haemolyticus JCSC1435 (2 genes); Staphylococcus saprophyticus subsp. saprophyticus ATCC 15305 (2 genes); Staphylococcus carnosus subsp. carnosus TM300 (2 genes); Macrococcus caseolyticus JCSC5402 (2 genes); Staphylococcus capitis SK14 (2 genes)

Regulated gene orthologs, most conserved first:
- cysE (Serine acetyltransferase (EC 2.3.1.30)): 7 of 7 genomes (SA0487, SE0291, SH2480, SSP2227, Sca_0185, MCCL_1879, STACA0001_0506)
- cysS (Cysteinyl-tRNA synthetase (EC 6.1.1.16)): 7 of 7 genomes (SA0488, SE0292, SH2479, SSP2226, Sca_0186, MCCL_1878, STACA0001_0505)

Regulog: T-box(Cys) - Staphylococcaceae
Biological process: Amino acid metabolism
Effector: Cys-tRNA
Regulator family: RF00230
